Reaction: 4,4'-diaponeurosporenoate (MNXM3175) = all-trans-4,4'-diaponeurosporene (MNXM729587)
Not balanced or not checked.

The same reaction in each source database:
- ModelSEED: 4,4'-Diaponeurosporene = 4,4'-Diaponeurosporenic acid

Names: 4,4'-diaponeurosporene,AH2:oxygen 4-oxidoreductase; 4,4'-diaponeurosporene oxidase; R07654; diapolycopene oxygenase
EC numbers: 1.14.99.44 (diapolycopene oxygenase)
Source identifiers: ModelSEED rxn07469
MetaNetX MNXR135617
